UDP-N-acetyl-alpha-D-glucosamine biosynthesis in Francisella tularensis subsp. holarctica (strain OSU18)

Class: Nucleotide-sugar biosynthesis

Sub-pathway: N-acetyl-alpha-D-glucosamine 1-phosphate from alpha-D-glucosamine 6-phosphate (route II)
Step 2 of 2: Bifunctional protein GlmU, gene glmU (FTH_0450), UniProt Q0BN96, EC 2.7.7.23, 2.3.1.157
  alpha-D-glucosamine 1-phosphate + acetyl-CoA = N-acetyl-alpha-D-glucosamine 1-phosphate + CoA + H(+) [RHEA:13725]
  N-acetyl-alpha-D-glucosamine 1-phosphate + UTP + H(+) = UDP-N-acetyl-alpha-D-glucosamine + diphosphate [RHEA:13509]
  Cofactors: Mg(2+)
  Location: Cytoplasm
  Function: Catalyzes the last two sequential reactions in the de novo biosynthetic pathway for UDP-N-acetylglucosamine (UDP-GlcNAc). The C-terminal domain catalyzes the transfer of acetyl group from acetyl coenzyme A to glucosamine-1-phosphate (GlcN-1-P) to produce N-acetylglucosamine-1-phosphate (GlcNAc-1-P), which is converted into UDP-GlcNAc by the transfer of uridine 5-monophosphate (from uridine 5-triphosphate), a reaction catalyzed by the N-terminal domain.
  Evidence for the pathway: by sequence model

Sub-pathway: UDP-N-acetyl-alpha-D-glucosamine from N-acetyl-alpha-D-glucosamine 1-phosphate
Step 1 of 1: Bifunctional protein GlmU, gene glmU (FTH_0450), UniProt Q0BN96, EC 2.7.7.23, 2.3.1.157
  alpha-D-glucosamine 1-phosphate + acetyl-CoA = N-acetyl-alpha-D-glucosamine 1-phosphate + CoA + H(+) [RHEA:13725]
  N-acetyl-alpha-D-glucosamine 1-phosphate + UTP + H(+) = UDP-N-acetyl-alpha-D-glucosamine + diphosphate [RHEA:13509]
  Cofactors: Mg(2+)
  Location: Cytoplasm
  Evidence for the pathway: by sequence model
